(GlcNAc)3 (Man)3 (Asn)1
KEGG glycan G10883

[Properties]
- Mass: 1096 (Asn)
- Composition: (GlcNAc)3 (Man)3 (Asn)1

[Cross-references]
- CCSD
- GlyTouCan: G64481DJ
- JCGGDB: JCGG-STR001637
